RHEA:49012: aurachin C + NADH + O2 + H(+) = aurachin C epoxide + NAD(+) + H2O

Left side:
- aurachin C: CHEBI:90888; formula C25H33NO2, charge 0; SMILES CC(C)=CCC/C(C)=C/CC/C(C)=C/Cc1c(C)n(O)c2ccccc2c1=O
- NADH [NADH(2−)]: CHEBI:57945; formula C21H27N7O14P2, charge -2; SMILES NC(=O)C1=CN([C@@H]2O[C@H](COP(=O)([O-])OP(=O)([O-])OC[C@H]3O[C@@H](n4cnc5c(N)ncnc54)[C@H](O)[C@@H]3O)[C@@H](O)[C@H]2O)C=CC1
- O2 [dioxygen]: CHEBI:15379; formula O2, charge 0; SMILES O=O
- H(+) [hydron]: CHEBI:15378; formula H, charge 1; SMILES [H+]
Right side:
- aurachin C epoxide: CHEBI:90889; formula C25H33NO3, charge 0; SMILES CC(C)=CCC/C(C)=C/CC/C(C)=C/CC12OC1(C)N(O)c1ccccc1C2=O
- NAD(+) [NAD(1−)]: CHEBI:57540; formula C21H26N7O14P2, charge -1; SMILES NC(=O)c1ccc[n+]([C@@H]2O[C@H](COP(=O)([O-])OP(=O)([O-])OC[C@H]3O[C@@H](n4cnc5c(N)ncnc54)[C@H](O)[C@@H]3O)[C@@H](O)[C@H]2O)c1
- H2O [water]: CHEBI:15377; formula H2O, charge 0; SMILES O
Reaction SMILES (left to right): CC(C)=CCC/C(C)=C/CC/C(C)=C/CC1=C(C)N(O)C2=C(C=CC=C2)C1=O.NC(=O)C1=CN([C@@H]2O[C@H](COP(=O)([O-])OP(=O)([O-])OC[C@H]3O[C@@H](N4C=NC5=C4N=CN=C5N)[C@H](O)[C@@H]3O)[C@@H](O)[C@H]2O)C=CC1.O=O.[H+]>>CC(C)=CCC/C(C)=C/CC/C(C)=C/CC12OC1(C)N(O)C1=C(C=CC=C1)C2=O.NC(=O)C1=CC=C[N+]([C@@H]2O[C@H](COP(=O)([O-])OP(=O)([O-])OC[C@H]3O[C@@H](N4C=NC5=C4N=CN=C5N)[C@H](O)[C@@H]3O)[C@@H](O)[C@H]2O)=C1.[H]O[H]
Status: approved, chemically balanced.
Cross-references: MetaCyc RXN-15029; KEGG R11384
Comment: RHEA:49012 part of RHEA:49000

Enzymes curated in Swiss-Prot (1 proteins, 1 organisms):
- Allostigmatella aurantiaca (Stigmatella aurantiaca): auaG, Aurachin C monooxygenase/isomerase (H1ZZA4; physiological direction left-to-right; curator inference; PMID:22907798)

Literature: PMID:22907798
